Causal activity model. Organism: Danio rerio.

1. activity of rigi [PMID 35589132]
   is causally upstream of or within primitive hemopoiesis [PMID 35589132]

Gene products: rigi

Model: Primitive hemopoiesis enabled by rigi Drer